RAB3C (Homo sapiens): relations recorded in Comparative Toxicogenomics Database
Pathway Commons computed the links between genes from records about chemicals. Many just mean that two genes share a chemical or a treatment in the cited papers.

RAB3C has its expression controlled by NOG [PMID 27188386].
RAB3C is affected by 17beta-estradiol [PMID 20106945]; 2,2',4,4'-Tetrabromodiphenyl ether [PMID 23146750]; Arsenic [PMID 25304211]; O-methyleugenol [PMID 32234424]; S-(1,2-dichlorovinyl)-L-cysteine [PMID 35811015]; aflatoxin B1 [PMID 20106945, 22100608, 27153756, 30157460]; arsenite(3-) [PMID 23974009]; belinostat [PMID 26272509, 27188386]; benzo[a]pyrene [PMID 20106945, 27901495, 30157460, 32234424]; benzo[e]pyrene [PMID 30157460]; bisphenol A [PMID 25181051, 26364221, 31601247, 31715268, 32156529, 36851052]; cadmium atom [PMID 24376830]; cyclosporin A [PMID 20106945]; decabromodiphenyl ether [PMID 24834073]; dimethyl sulfoxide [PMID 24834073]; dorsomorphin [PMID 27188386]; fonofos [PMID 22847954]; lead(0) [PMID 28903495]; lipopolysaccharide [PMID 35811015]; malathion [PMID 37047231]; methapyrilene [PMID 30157460]; methylmercury chloride [PMID 28001369]; p-chloromercuribenzoic acid [PMID 26272509, 27188386]; panobinostat [PMID 26272509, 27188386]; paracetamol [PMID 26690555].
RAB3C is affected by parathion [PMID 22847954]; phenobarbital [PMID 19084549]; phenylmercury acetate [PMID 26272509, 27188386]; silicon dioxide [PMID 23806026]; terbufos [PMID 22847954]; trichostatin A [PMID 15901671, 24935251, 26272509, 27188386]; valproic acid [PMID 15901671, 23179753, 24383497, 26272509, 27188386, 28001369 and 1 more]; vorinostat [PMID 26272509, 27188386].